MNXR171291: reaction in the MetaNetX namespace

Reaction: D-xylose (MNXM169454) + O2 (MNXM735438) = D-xylono-1,5-lactone (MNXM1737) + H2O2 (MNXM732620)
Mass and charge balanced.
Compounds:
- D-xylose (MNXM169454; chebi:53455), C5H10O5, charge 0, SMILES OC1OC[C@@H](O)[C@H](O)[C@H]1O
- O2 (MNXM735438; chebi:15379), O2, charge 0, SMILES O=O
- D-xylono-1,5-lactone (MNXM1737; chebi:15867), C5H8O5, charge 0, SMILES O=C1OC[C@@H](O)[C@H](O)[C@H]1O
- H2O2 (MNXM732620; chebi:16240), H2O2, charge 0, SMILES [H]OO[H]

The same reaction in each source database:
- Rhea 59324: D-xylose + O2 = D-xylono-1,5-lactone + H2O2
